Reaction: tri-trans,hexa-cis-decaprenyl diphosphate (MNXM1132356) + 6 diphosphate (MNXM11) = (2E,6E,10E)-geranylgeranyl diphosphate (MNXM728266) + 6 isopentenyl diphosphate (MNXM83)
Mass and charge balanced.
Compounds:
- tri-trans,hexa-cis-decaprenyl diphosphate (MNXM1132356; metacycM:CPD-23401), C50H81O7P2, charge -3, SMILES CC(C)=CCC/C(C)=C/CC/C(C)=C\CC/C(C)=C\CC/C(C)=C/CC/C(C)=C/CC/C(C)=C/CC/C(C)=C/CC/C(C)=C/CC/C(C)=C/COP(=O)([O-])OP(=O)([O-])[O-]
- diphosphate (MNXM11; chebi:33019), HO7P2, charge -3, SMILES [H]OP(=O)([O-])OP(=O)([O-])[O-]
- (2E,6E,10E)-geranylgeranyl diphosphate (MNXM728266; chebi:58756), C20H33O7P2, charge -3, SMILES CC(C)=CCC/C(C)=C/CC/C(C)=C/CC/C(C)=C/COP(=O)([O-])OP(=O)([O-])[O-]
- isopentenyl diphosphate (MNXM83; chebi:128769), C5H9O7P2, charge -3, SMILES C=C(C)CCOP(=O)([O-])OP(=O)([O-])[O-]

The same reaction in each source database:
- MetaCyc: geranylgeranyl diphosphate + 6 3-methylbut-3-en-1-yl diphosphate => tri-trans,hexa-cis-decaprenyl diphosphate + 6 diphosphate

Names: tritrans,polycis-undecaprenyl-diphosphate synthase [geranylgeranyl-diphosphate specific]
EC numbers: 2.5.1.89 (tritrans,polycis-undecaprenyl-diphosphate synthase [geranylgeranyl-diphosphate specific])
Source identifiers: MetaCyc RXN-21508
MetaNetX MNXR193181
